levopimaric acid biosynthesis

Organisms with evidence: Pinus taeda, Abies grandis, Picea abies
Source: PlantCyc 17.0

Reactions in order:
1. geranylgeranyl pyrophosphate => (+)-copalyl pyrophosphate (EC 5.5.1.12; RXN-4861)
   enzyme: (+)-copalyl diphosphate synthase [Picea abies], encoded by TPS-Iso; evidence: PMID 15310829. Note: A cDNA encoding a diterpene synthase was isolated from seedlings of Picea abies L. Karst. The gene was heterologously expressed into E. coli where it was shown to encode for a protein able to catalyze the conversion of geranylgeranyl pyrophosphate (GGPP)) into (+)-isopimara-7,15-diene [PMID 15310829].
   enzyme: (+)-copalyl diphosphate synthase [Abies grandis], encoded by gg-agi; evidence: PMID 8798524, 8053674. Note: An enzyme with abietadiene synthase activity was isolated from Grand Fir pine stems (Abies grandis). A cDNA clone was isolated from the stem tissue of Grand fir saplings using internal digestion fragments of the enzyme. The cDNA cloned and expressed into E. coli where was to encode a single, bifunctional enzyme that carries out the protonation-initiated cyclization (followed by a methyl migration) of geranylgeranyl pyrophosphate to (+)-copalyl pyrophosphate and the ionizatrion-initiated cyclization of (+)-copalyl pyrophosphate to abieta-7,13-diene.
   enzyme: copalyl diphosphate synthase [Salvia fruticosa], encoded by CDS; evidence: PMID 20333525, 26020634. Note: The CDS gene was identified by searching an EST database prepared from a cDNA library constructed from Salvia fruticosa leaf trichome total RNA for potential diterpene synthases. The gene showed homology to the family of copalyl diphosphate synthases. The highly conserved aspartate-rich DxDD motif, which is required for the protonation-dependent cyclization of GGDP, is present in the gene. The predicted mature version of the gene, lacking a putative chloroplast targeting peptide, was cloned with a His tag and expressed in Escherichia coli. The recombinant protein was affinity purified and incubated with GGDP, and GC-MS analysis identified the dephosphorylated product as as copalol, indicating CDS encodes a EC 5.5.1.12, copalyl diphosphate synthase.
   enzyme: ent-copalyl diphosphate synthase [Selaginella moellendorffii], encoded by CPSKSL1; evidence: PMID 21751328. Note: CPSKSL1 encodes a bifunctional enzyme that catalyzes the bicyclization of GGPP to (-)-ent-copalyl diphosphate as well as the downstream formation of a labdane-type diterpene (13E)-labda-7,13-dien-15-ol. Although the biological function of this enzyme has not yet been studied and the presence of (13E)-labda-7,13-dien-15-ol has not been confirmed in Selaginella, this compound has been found in other plant species including Nicotiana setchellii and Cistus incanus.
   enzyme: (+)-copalyl diphosphate synthase [Pinus taeda], encoded by TPS-LAS; evidence: PMID 15911762, 16497345. Note: A (-)-methyl jasmonate-inducible cDNA was isolated from loblolly pine sapling stems. The gene was heterologously expressed into E. coli where it was shown to encode for a protein able to catalyze the conversion of geranylgeranyl pyrophosphate (GGPP)) into abieta-7,13-diene. In addition to abietadiene, this enzyme converts GGPP into three more diterpenes: levopimaradiene, neoabietadiene and palustradiene. The former is in fact the prevalent product (45.5%), followed by abietadiene (27.6%), neoabietadiene (22.4%) and palustradiene (4.5%).
   enzyme: ent-copalyl diphosphate synthase [Selaginella moellendorffii], encoded by MDS; evidence: PMID 22027823. Note: MDS encodes a bifunctional enzyme that first catalyzes the isomerization of GGPP to (-)-ent-copalyl diphosphate followed by the production of the diterpene miltiradiene.
   enzyme: (+)-copalyl diphosphate synthase [Picea abies], encoded by TPS-LAS; evidence: PMID 15310829. Note: A cDNA encoding a diterpene synthase was isolated from seedlings of Picea abies L. Karst. The gene was heterologously expressed into E. coli where it was shown to encode for a protein able to catalyze the conversion of geranylgeranyl pyrophosphate (GGPP)) into abieta-7,13-diene [PMID 15310829]. In addition to abietadiene, this enzyme converts GGPP into three more diterpenes: levopimaradiene, neoabietadiene and palustradiene. The former is in fact the slightly prevalent product (36.5%), followed by abietadiene (32.1%), neoabietadiene (23.2%) and palustradiene (8.1%). Removal of the transit peptide does not improve expression in E. coli. In fact, the full-length clone has the highest diterpene synthase activity.
2. (+)-copalyl pyrophosphate => levopimaradiene + pyrophosphate (EC 4.2.3.32; RXN-8511)
   enzyme: levopimaradiene synthase [Pinus taeda], encoded by TPS-LAS; evidence: PMID 15911762, 16497345. Note: A (-)-methyl jasmonate-inducible cDNA was isolated from loblolly pine sapling stems. The gene was heterologously expressed into E. coli where it was shown to encode for a protein able to catalyze the conversion of geranylgeranyl pyrophosphate (GGPP)) into abieta-7,13-diene. In addition to abietadiene, this enzyme converts GGPP into three more diterpenes: levopimaradiene, neoabietadiene and palustradiene. The former is in fact the prevalent product (45.5%), followed by abietadiene (27.6%), neoabietadiene (22.4%) and palustradiene (4.5%).
   enzyme: levopimaratadiene synthase [Picea abies], encoded by TPS-LAS; evidence: PMID 15310829. Note: A cDNA encoding a diterpene synthase was isolated from seedlings of Picea abies L. Karst. The gene was heterologously expressed into E. coli where it was shown to encode for a protein able to catalyze the conversion of geranylgeranyl pyrophosphate (GGPP)) into abieta-7,13-diene [PMID 15310829]. In addition to abietadiene, this enzyme converts GGPP into three more diterpenes: levopimaradiene, neoabietadiene and palustradiene. The former is in fact the slightly prevalent product (36.5%), followed by abietadiene (32.1%), neoabietadiene (23.2%) and palustradiene (8.1%). Removal of the transit peptide does not improve expression in E. coli. In fact, the full-length clone has the highest diterpene synthase activity.
3. H+ + levopimaradiene + NADPH + dioxygen => levopimaradienol + NADP+ + H2O (EC 1.14.13; RXN-8515)
   no enzyme is linked to this step in the database
4. levopimaradienol + a reduced [NADPH-hemoprotein reductase] + dioxygen => levopiramadiene-diol + an oxidized [NADPH-hemoprotein reductase] + H2O (EC 1.14.13; RXN-8517)
   enzyme: levopimaradienol oxidase [Pinus taeda], encoded by CYP720B1; evidence: PMID 15911762, 16497345. Note: A (-)-methyl jasmonate-inducible cDNA was isolated from loblolly pine sapling stems, which catalyzes an array of consecutive oxidation reactions of multiple diterpene alcohol and aldehyde intermediates. Among the tested substrates are: abieta-7,13-dien-18-ol, dehydroabietadienol, isopimara-7,15-dienol, levopimaradienol, abieta-7,13-diene-18-al, dehydroabietadienal and isopimara-7,15-dienal. levopimaradienal could not be tested as this compound was unstable and oxidized to dehydroabietadienal. In addition, neoabietadienol and neoabietadienal were also tested but neither was metabolized by the enzyme, and therefore does not seem to be involved in neoabietic acid biosynthesis, a major resin acid component in loblolly pine. Assays using diterpene alcohols were monitored for the subsequent conversion of the aldehyde into the corresponding diterpene acid. In the case of abieta-7,13-dien-18-ol, abieta-7,13-diene-18-al accumulated predominantly for the first 10 min, suggesting that the aldehyde is not immediately channeled to form abieta-7,13-diene-18-oate. No enzyme activity was detected with abieta-7,13-diene as a substrate.
5. levopiramadiene-diol => levopimaradienal + H2O (RXN-8516; spontaneous)
6. levopimaradienal + a reduced [NADPH-hemoprotein reductase] + dioxygen => levopimaric acid + an oxidized [NADPH-hemoprotein reductase] + H2O + H+ (EC 1.14.13.-; RXN-8518)
   no enzyme is linked to this step in the database

Genes (7): TPS-Iso, gg-agi, CDS, CPSKSL1, TPS-LAS, MDS, CYP720B1

Identifier: PWY-5412
Pathway class: Resin Acid Biosynthesis
Part of: superpathway of diterpene resin acids biosynthesis
Expected taxonomic range: Pinidae
References: PMID 11337413, 15911762, 16497345, 8053674, 17082986, 11269960, 11105567, 16848519, 10748716, 11112547, 8135873, 9428161

Summary:
General Information: Oleoresin (also simply termed 'resin' or 'pitch') is a viscous secretion common in coniferous trees, which is involved in the chemical and physical defense of conifers against predators (such as bettles and fungal pathogens). The accumulated resin is released upon tissue injury and/or produced at the site of infestation (for review, see [PMID 11337413]). The predator is killed, encased in resin and expelled from the bore point of entry (a process called 'pitching out'). This process has the dual function of killing and expelling the predator, but also to form a physical barrier around the wound through evaporation of the oleoresin turpentine which allows the resin acids to seal the wound. Oleoresin is composed in roughly equal parts of volatile turpentine (a mixture of monoterpenes and sesquiterpenes) and rosin (also known as diterpene resin acids). The exact composition of turpentine and rosin varies from one conifer species to the next, as well as depending on the resin-producing tissue analyzed [PMID 11337413]. The main constituents of these fractions have been regrouped in the following pathways: superpathway of oleoresin turpentine biosynthesis and superpathway of diterpene resin acids biosynthesis. Concerning this pathway: Diterpene resin acids (DRAs) are major constituents of conifer oleoresin. They play important roles in conifer defense against insects (e.g. bark boring beetle) and microbial pathogens. DRAs are usually classified into two main categories: abietanes and pimaranes. Abietane-type diterpenes have been known to possess a variety of biological activities, such as antibacterial, cardiovascular [PMID 11105567], antioxidant [PMID 16848519] and aldose reductase and α-glucosidase inhibitory activities [PMID 10748716]. DRAs of the abietane family, characterized by the perhydrophenanthrene-type tricyclic ring structure of normal absolute configuration (C10 β-methyl) with an isopropyl group at C13 of the C ring, are the principal constituents of the rosin fraction of grand fir (Abies grandis) oleoresin [PMID 11112547]. Pimarene-type diterpenes have been involved in a variety of biological processes: inhibition of platelet formation [PMID 8135873], antimicrobial activity [PMID 9428161], or anti-inflammatory agents [PMID 9428161] (for review, see [PMID 8135873]). Levopimaric acid, an abietane-type DRA, is one of the principal resin acids [PMID 17082986, 11269960]. Of several diterpene acids tested for their ability to inhibit the aggregation of washed rabbit platelets induced by platelet activating factor (PAF), adenosine diphosphate (ADP) and by calcium ionophore A23187, levopimaric acid was the DRA with the highest activity [PMID 8135873]. During gum distillation, levopimaric acid, which represents from 23 to 40% of the acid portion of commercial pine oleoresins, is completely isomerized to other resin acids (palustric, neoabietic and abietic acids). The formation of this acid involves the formation of the abietane skeleton via cyclization of the diterpenoid precursor geranylgeranyl pyrophosphate. This cyclization occurs via the formation of the intermediate (+)-copalyl pyrophosphate and is followed by the stepwise oxidation of the C18 methyl group of the derived olefin levopimaradiene. Several levopimaradiene synthases have been identified, which can produce a variety of other olefins such as abieta-7,13-diene or palustradiene [PMID 8798524, 15310829, 16497345]. The mechanism of oxidation of levopimaradiene to levopimaric acid resembles that of the oxidation of ent-kaurene to ent-kaur-16-en-19-oate and that ent-kaur-16-en-19-oate to gibberellin A12 (see gibberellin A₁₂ biosynthesis) in which a single multifunctional enzyme (ent-kaurene oxidase) catalyze the consecutive oxidation steps. No single enzyme has been found to date that could catalyze all three conversion steps from levopimaradienol to levopimaric acid, however, one enzyme from Pinus taeda (loblolly pine) could catalyze the first oxidation step between levopimaradienol and levopiramadiene-diol [PMID 15911762] (levopimaradienal could not be tested as it was unstable and dehydroabietadienal during synthesis). This same enzyme was additionally shown to be involved in the formation of other diterpene resin acids (such as dehydroabietate, abieta-7,13-diene-18-oate and neoabietic acid) [PMID 15911762]. To date, however, no enzyme catalyzing the first step of oxidation of levopimaradiene to levopimaradienol has been identified.
